ZNF292 suppresses proliferation of ESCC cells through ZNF292/SKP2/P27 signaling axis
ZNF292 suppresses proliferation of ESCC cells through ZNF292/SKP2/P27 signaling axis. Wei Gong, et al. Chin J Cancer Res. 2021 Dec 31;33(6):637-648. PMC8742179, F6

Graphical summary of ZNF292/SKP2/P27 pathway. ZNF292 functions to suppress the expression of SKP2 at the transcription level. The decrease of SKP2 attenuates the ubiquitin-mediated degradation of P27. As a result, the accumulated P27 suppresses cell proliferation of ESCC cells by blocking cell cycle progression. ESCC, esophageal squamous cell carcinoma.

Possible Homo sapiens genes, matched automatically to the figure's text: ZNF292, RBX1, CUL1, SKP1, SKP2
Possible Mus musculus genes, matched automatically to the figure's text: Rbx1, Cul1, Skp1, Skp2, gs, Gs
